# PyrR regulon

Organism: Bacillus amyloliquefaciens FZB42
Source: RegPrecise 3
Regulator type: RNA regulatory element
Size: 10 genes in 3 operons
Method: comparative genomics reconstruction; positions are relative to the first gene's start codon

Regulated operons:
Operon pyrB-pyrC-carA-carB-pyrK-pyrD-pyrF-pyrE
  Element: AAACCTTTTAAAGAA... at -141 (score 72.2)
  pyrB (RBAM_015320): Aspartate carbamoyltransferase (EC 2.1.3.2)
  pyrC (RBAM_015330): Dihydroorotase (EC 3.5.2.3)
  carA (RBAM_015340): Carbamoyl-phosphate synthase small chain (EC 6.3.5.5)
  carB (RBAM_015350): Carbamoyl-phosphate synthase large chain (EC 6.3.5.5)
  pyrK (RBAM_015360): Dihydroorotate dehydrogenase electron transfer subunit (EC 1.3.3.1)
  pyrD (RBAM_015370): Dihydroorotate dehydrogenase, catalytic subunit (EC 1.3.3.1)
  pyrF (RBAM_015380): Orotidine 5'-phosphate decarboxylase (EC 4.1.1.23)
  pyrE (RBAM_015390): Orotate phosphoribosyltransferase (EC 2.4.2.10)
Operon pyrP
  Element: CCCTTTTTAAATGCA... at -151 (score 53.8)
  pyrP (RBAM_015310): Uracil permease
Operon pyrR
  Element: GATTCTTTAACACAG... at -147 (score 64.5)
  pyrR (RBAM_015300): Uracil phosphoribosyltransferase (EC 2.4.2.9) / Pyrimidine operon regulatory protein PyrR

Biological process: Pyrimidine metabolism
Effector: PyrR
Regulator family: RF00515
Regulog: PyrR - Bacillales
